cytochrome c551 peroxidase precursor (ccpR, PA4587)

Organism: Pseudomonas aeruginosa PAO1
Location: Periplasmic
General function: oxidation-reduction process
Specific function: heme binding, iron ion binding, cytochrome-c peroxidase activity, oxidoreductase activity, electron carrier activity

Reactions:
PAMDB001640 => PAMDB000142

Gene Ontology:
Function: heme binding; iron ion binding; cytochrome-c peroxidase activity; oxidoreductase activity; electron carrier activity
Process: oxidation-reduction process